Pathway figure: TGFB/Smads signaling pathway
Paper: Natural products in traditional Chinese medicine for renal fibrosis: a comprehensive review. Qianqian Zhao, et al. Front Pharmacol. 2025;16(NA). PMC12041090, F2
Possible Homo sapiens genes, matched automatically to the figure's text: NODAL, SMURF1, SMURF2, SMAD2, SMAD3, APC, JAK1, JAK3, CTNNB1, STAT3, STAT6, STAT1, MTOR, SMAD4

Caption: TGF-β/Smads signaling pathway. TGF-β/Smads is one of the classic pathways of fibrosis. The canonical pathway refers to the TGF-β/Smads signaling pathway. Ligands such as TGF-β, activins, and nodal bind complexes of transmembrane receptor types I and II on the cell surface, p-Smad2, and p-Smad3. Then, these ligands form a complex with Smad4. The activated Smad complex is transferred to the nucleus and binds to site-specific recognition sequences in the promoter regions of target genes to directly regulate transcription. In noncanonical pathways, the TGF-β receptor complex signals through other factors—such as β-catenin, MAPK (ERK1/2, p38 and JNK), JAK1/3-STAT1/3/5/6, and the PI3K-AKT-mTOR signaling pathway—which are indirectly activated by TGF-β target genes and involved in EMT, proliferation, differentiation, and stroma formation. In addition, AMPK inhibits mTOR, thereby affecting the PI3K-AKT pathway, which is involved in the regulation of fibrosis
